Organism: Homo sapiens

Receptors in cell-cell communication lists:
1. TLR8 (Toll-like receptor 8): listed by MetaLinksDB; metabolite binding; score 800

Ligand: (2R,3R)-2,3-Butanediol